MNXR135059: UTP:RNA uridylyltransferase

Reaction: UTP = diphosphate
Not balanced or not checked.
Compounds:
- UTP (MNXM1101474; chebi:46398), C9H11N2O15P3, charge -4, SMILES O=C1C=CN([C@@H]2O[C@H](COP(=O)([O-])OP(=O)([O-])OP(=O)([O-])[O-])[C@@H](O)[C@H]2O)C(=O)N1
- diphosphate (MNXM11; chebi:33019), HO7P2, charge -3, SMILES [H]OP(=O)([O-])OP(=O)([O-])[O-]
EC numbers: 2.7.7.48 (RNA-directed RNA polymerase); 2.7.7.52 (RNA uridylyltransferase); 2.7.7.6 (DNA-directed RNA polymerase)

The same reaction in each source database:
- ModelSEED rxn05848 (UTP:RNA uridylyltransferase; R00443; RNA uridylyltransferase; TUT; terminal uridylyltransferase): UTP = PPi
